butylbenzyl phthalate
Daphnia magna, Comparative Toxicogenomics Database, MeSH C027561

Effects on cell and tissue processes:
- butylbenzyl phthalate results in decreased embryo development ending in birth or egg hatching, in Embryo, Nonmammalian (PMID 33045484)
- butylbenzyl phthalate results in decreased reproduction, in Embryo, Nonmammalian (PMID 33045484)
